# GNRHR
Organism: Homo sapiens
Protein name: Gonadotropin-releasing hormone receptor

Ligands in cell-cell communication lists:
- GNRH1 (Progonadoliberin-1): listed by Baccin 2019 (via LIANA), CellCall (via LIANA), CellChatDB (via LIANA), CellChatDB v2, CellPhoneDB (via LIANA), CellPhoneDB v5, CellTalkDB, Cellinker (via LIANA), ConnectomeDB2025, Guide to Pharmacology (via LIANA), LIANA consensus, LRdb, NicheNet v1, NicheNet v2, OmniPath ligrecextra, Pavlicev 2017, Qiao 2014, Ramilowski 2015, connectomeDB2020, iTALK; GNRH signalling; secreted signaling; Signaling by Progonadoliberin; ligand-receptor; secreted ligand; literature supported; stimulation; PMID 19640273, 17452338, 414473, 11726197, 17095587, 9414473, 26398856, 26774084, 4930860
- GNRH2 (Progonadoliberin-2): listed by CellCall (via LIANA), CellPhoneDB (via LIANA), CellPhoneDB v5, CellTalkDB, Cellinker (via LIANA), ConnectomeDB2025, Guide to Pharmacology (via LIANA), LIANA consensus, LRdb, NicheNet v1, NicheNet v2, OmniPath ligrecextra, Pavlicev 2017, Ramilowski 2015, connectomeDB2020, iTALK; Signaling by Progonadoliberin; ligand-receptor; secreted ligand; literature supported; stimulation; PMID 17942747, 17452338, 19638591
- NSMF (NMDA receptor synaptonuclear signaling and neuronal migration factor): listed by CellPhoneDB v5, OmniPath ligrecextra; ligand-receptor
- (-)-Morphine: listed by MetaLinksDB; metabolite binding; score 382
- 2-Arachidonyl Glycerol ether: listed by MetaLinksDB; metabolite binding; score 205
- AGT (Angiotensinogen): listed by NicheNet v1; predicted
- ANXA1 (Annexin A1): listed by NicheNet v1; predicted
- APP (Amyloid-beta precursor protein): listed by NicheNet v1; predicted
- AVP (Vasopressin-neurophysin 2-copeptin): listed by NicheNet v1; predicted
- Acetaldehyde: listed by MetaLinksDB; metabolite binding; score 322
- Acetylcholine: listed by MetaLinksDB; metabolite activation; score 921
- Adenosine: listed by MetaLinksDB; metabolite binding; score 237
- Alfentanil: listed by MetaLinksDB; metabolite binding; score 273
- Amitriptyline: listed by MetaLinksDB; metabolite binding; score 286
- Amoxapine: listed by MetaLinksDB; metabolite binding; score 214
- Amphetamine: listed by MetaLinksDB; metabolite binding; score 275
- Anandamide: listed by MetaLinksDB; metabolite binding; score 299
- CCK (Cholecystokinin): listed by NicheNet v1; predicted
- Carvedilol: listed by MetaLinksDB; metabolite binding; score 274
- Chlorpromazine: listed by MetaLinksDB; metabolite binding; score 267
- Ciprofloxacin: listed by MetaLinksDB; metabolite binding; score 282
- Clenbuterol: listed by MetaLinksDB; metabolite binding; score 276
- Cyclohexylamine: listed by MetaLinksDB; metabolite binding; score 307
- D-Mannose: listed by MetaLinksDB; metabolite binding; score 322
- Danazol: listed by MetaLinksDB; metabolite binding; score 800; metabolite inhibition
- Desipramine: listed by MetaLinksDB; metabolite binding; score 280
- Dopamine: listed by MetaLinksDB; metabolite binding; score 274
- EDN1 (Endothelin-1): listed by NicheNet v1; predicted
- EDN2 (Endothelin-2): listed by NicheNet v1; predicted
- EDN3 (Endothelin-3): listed by NicheNet v1; predicted
- F2 (Prothrombin): listed by NicheNet v1; predicted
- GAST (Gastrin): listed by NicheNet v1; predicted
- GCG (Pro-glucagon): listed by NicheNet v1; predicted
- GHRL (Appetite-regulating hormone): listed by NicheNet v1; predicted
- GRP (Gastrin-releasing peptide): listed by NicheNet v1; predicted
- Glycine: listed by MetaLinksDB; metabolite binding; score 283
- HCRT (Hypocretin neuropeptide precursor): listed by NicheNet v1; predicted
- Histamine: listed by MetaLinksDB; metabolite binding; score 935; metabolite activation
- KISS1 (Metastasis-suppressor KiSS-1): listed by NicheNet v1; predicted
- KNG1 (Kininogen-1): listed by NicheNet v1; predicted
- MMP9 (Matrix metalloproteinase-9): listed by NicheNet v1; predicted
- NMB (Neuromedin-B): listed by NicheNet v1; predicted
- NMS (Neuromedin-S): listed by NicheNet v1; predicted
- NMU (Neuromedin-U): listed by NicheNet v1; predicted
- NPFF (Pro-FMRFamide-related neuropeptide FF): listed by NicheNet v1; predicted
- NPS (Neuropeptide S): listed by NicheNet v1; predicted
- NTS (Neurotensin/neuromedin N): listed by NicheNet v1; predicted
- Norepinephrine: listed by MetaLinksDB; metabolite binding; score 922
- Nortriptyline: listed by MetaLinksDB; metabolite binding; score 286
- OXT (Oxytocin-neurophysin 1 proprotein): listed by NicheNet v1; predicted
- Oxymetazoline: listed by MetaLinksDB; metabolite binding; score 270
- PA(16:0/16:0): listed by MetaLinksDB; metabolite binding; score 322
- PE(16:0/16:0): listed by MetaLinksDB; metabolite binding; score 322
- PMCH (Pro-MCH): listed by NicheNet v1; predicted
- PROK1 (Prokineticin-1): listed by NicheNet v1; predicted
- PROK2 (Prokineticin-2): listed by NicheNet v1; predicted
- Palmitic acid: listed by MetaLinksDB; metabolite binding; score 945; metabolite activation
- Polyoxyethylene 40 monostearate: listed by MetaLinksDB; metabolite binding; score 287
- Prazosin: listed by MetaLinksDB; metabolite binding; score 366
- Prostaglandin E1: listed by MetaLinksDB; metabolite binding; score 271
- Prostaglandin E2: listed by MetaLinksDB; metabolite binding; score 935
- QRFP (Orexigenic neuropeptide QRFP): listed by NicheNet v1; predicted
- Retinal: listed by MetaLinksDB; metabolite binding; score 322
- SAA1 (Serum amyloid A-1 protein): listed by NicheNet v1; predicted
- SCG2 (Secretogranin-2): listed by NicheNet v1; predicted
- Serotonin: listed by MetaLinksDB; metabolite binding; score 928
- TAC1 (Protachykinin-1): listed by NicheNet v1; predicted
- TAC3 (Tachykinin-3): listed by NicheNet v1; predicted
- TIMP1 (Metalloproteinase inhibitor 1): listed by NicheNet v1; predicted
- TRH (Pro-thyrotropin-releasing hormone): listed by NicheNet v1; predicted
- Tamsulosin: listed by MetaLinksDB; metabolite binding; score 325
- Thioproperazine: listed by MetaLinksDB; metabolite binding; score 275
- Thromboxane A2: listed by MetaLinksDB; metabolite inhibition; score 921
- Thymidine: listed by MetaLinksDB; metabolite binding; score 205
- Trazodone: listed by MetaLinksDB; metabolite binding; score 209
- Trehalose: listed by MetaLinksDB; metabolite binding; score 322
- UTS2 (Urotensin-2): listed by NicheNet v1; predicted
- UTS2B (Urotensin-2B): listed by NicheNet v1; predicted
- Uridine 5'-diphosphate: listed by MetaLinksDB; metabolite binding; score 917
- Valsartan: listed by MetaLinksDB; metabolite binding; score 417; metabolite activation
- XCL1 (Lymphotactin): listed by NicheNet v1; predicted
- XCL2 (Cytokine SCM-1 beta): listed by NicheNet v1; predicted
- beta-Ionone: listed by MetaLinksDB; metabolite binding; score 322